Pathway figure: Regulatory Processes Linked to PL Metabolism
Paper: Phospholipases A1. Gregory S. Richmond, et al. Int J Mol Sci. 2011;12(1):588-612. PMC3039968, F2
Automatic matches of the figure's words to Homo sapiens gene names (unchecked): ACY1, MT-CO2, MT-CO1, C2, PGF, PGD

Caption: Regulatory Processes Linked to PL Metabolism. The phospholipases known to produce bioactive lipid molecules are shown in blue, and their second messenger metabolites, or their signal-transduced responses, are boxed. Other enzymes utilized in PL and FA metabolism are in red. DAG, diacylglycerol; IP3, inositol(1,4,5)phosphate; PKC, protein kinase C; AA, arachidonic acid; LO, lipoxygenase; COX 1,2, cyclooxygenase 1 and 2; PG, prostaglandin; FFA, free fatty acid; CoA, coenzyme A; PLC, phospholipase C; cPLA2, cytoplasmic phospholipase A2, PLD, phospholipase D; PA-PLA1, phosphatidic acid phospholipase A1; PLA1, phospholipase A1, LysoPLA1, lysophospholipase A; ACS, acyl-CoA synthetase; PA, glycerophosphatidic acid; PC, phosphatidylcholine; PI, phosphatidylinositol. * = theoretical pathway based on indirect in vitro evidence.
